# ABCA1 (Phospholipid-transporting ATPase ABCA1, O95477), Homo sapiens

Lipid metabolism enzyme curated in SwissLipids (SLP:000000345). Curated reactions: 3.

- ATP + 1,2-diacyl-sn-glycero-3-phosphocholine + H2O => H+ + phosphate + 1,2-diacyl-sn-glycero-3-phosphocholine + ADP [RHEA:38584]
- H2O + ATP + 1,2-diacyl-sn-glycero-3-phospho-L-serine => ADP + 1,2-diacyl-sn-glycero-3-phospho-L-serine + H+ + phosphate [RHEA:38568]
- H2O + ATP + Sphingomyelin (d18:1(4E)) => H+ + Sphingomyelin (d18:1(4E)) + ADP + phosphate [RHEA:38904]